Relations of Homo sapiens HDDC2 in Comparative Toxicogenomics Database, through Pathway Commons
Pathway Commons computed the links between genes from records about chemicals. Many just mean that two genes share a chemical or a treatment in the cited papers.

HDDC2 has its expression controlled by FGF2 [PMID 37664457]; NOG [PMID 27188386].
HDDC2 has its state changed by AQP7 [PMID 11972053, 32406909]; AQP9 [PMID 11972053, 19341753, 32406909]; AS3MT [PMID 28537708, 32406909]; CTSL [PMID 23968587, 32406909]; GSTO1 [PMID 16930657, 32406909]; PNP [PMID 12928150, 19248796, 32406909]; SLCO1B1 [PMID 16479312, 32406909].
HDDC2 is affected by Arsenic [PMID 25304211]; Nicotine [PMID 23825647]; acrolein [PMID 32699268]; all-trans-retinoic acid [PMID 23724009, 33167477]; alpha-pinene [PMID 32699268]; arsenite(3-) [PMID 32406909]; bisphenol A [PMID 25047013]; caffeine [PMID 35688186]; calcitriol [PMID 21592394]; chloropicrin [PMID 26352163]; dorsomorphin [PMID 27188386]; doxorubicin [PMID 29803840]; hydrogen peroxide [PMID 18951874]; ivermectin [PMID 32959892]; methyl methanesulfonate [PMID 23649840]; methylarsonous acid [PMID 24625837]; ozone [PMID 32699268]; paracetamol [PMID 22230336, 26690555]; sodium arsenite [PMID 17879257, 29361514]; testosterone [PMID 21592394]; valproic acid [PMID 23179753, 25979313, 26272509, 27188386]; volatile organic compound [PMID 32699268]; vorinostat [PMID 27188386].
HDDC2 is in a complex with G3BP1.